MNXR120093: canthaxanthin hydroxylase

Reaction: 2 NADH + 2 H(+) + canthaxanthin + 2 O2 = 2,2'-dihydroxycanthaxanthin + 2 NAD(+) + 2 H2O
Mass and charge balanced.
Compounds:
- NADH (MNXM10; chebi:57945), C21H27N7O14P2, charge -2, SMILES NC(=O)C1=CN([C@@H]2O[C@H](COP(=O)([O-])OP(=O)([O-])OC[C@H]3O[C@@H](N4C=NC5=C4N=CN=C5N)[C@H](O)[C@@H]3O)[C@@H](O)[C@H]2O)C=CC1
- H(+) (MNXM1; mnx:PROTON), H, charge 1, SMILES [H+]
- canthaxanthin (MNXM3938; chebi:3362), C40H52O2, charge 0, SMILES CC1=C(/C=C/C(C)=C/C=C/C(C)=C/C=C/C=C(C)/C=C/C=C(C)/C=C/C2=C(C)C(=O)CCC2(C)C)C(C)(C)CCC1=O
- O2 (MNXM735438; chebi:15379), O2, charge 0, SMILES O=O
- 2,2'-dihydroxycanthaxanthin (MNXM147701; metacycM:CPD-17661), C40H52O4, charge 0, SMILES CC1=C(/C=C/C(C)=C/C=C/C(C)=C/C=C/C=C(C)/C=C/C=C(C)/C=C/C2=C(C)C(=O)C[C@H](O)C2(C)C)C(C)(C)[C@@H](O)CC1=O
- NAD(+) (MNXM8; chebi:57540), C21H26N7O14P2, charge -1, SMILES NC(=O)C1=CC=C[N+]([C@@H]2O[C@H](COP(=O)([O-])OP(=O)([O-])OC[C@H]3O[C@@H](N4C=NC5=C4N=CN=C5N)[C@H](O)[C@@H]3O)[C@@H](O)[C@H]2O)=C1
- H2O (WATER; mnx:WATER), H2O, charge 0, SMILES [H]O[H]
EC numbers: 1.14.13

The same reaction in each source database:
- MetaCyc RXN-16444 (canthaxanthin hydroxylase): canthaxanthin + 2 NADH + 2 H+ + 2 dioxygen = 2,2'-dihydroxycanthaxanthin + 2 NAD+ + 2 H2O
- ModelSEED rxn43842 (canthaxanthin hydroxylase): 2 NADH + 2 O2 + 2 H+ + Canthaxanthin = 2 H2O + 2 NAD + 2,2'-dihydroxycanthaxanthin
